Organism: Mus musculus

Ligands in cell-cell communication lists:
1. Chloride ion: listed by MEBOCOST; metabolite transporter

Receptor: Slc17a1
Protein name: Sodium-dependent phosphate transport protein 1